ALOX12P1 (Homo sapiens): relations recorded in Comparative Toxicogenomics Database

ALOX12P1 is affected by aristolochic acid A [PMID 33212167].